MNXR175434: yeast fatty acid synthase

Reaction: acetyl-CoA (MNXM1104266) + malonyl-CoA (MNXM1106093) + 2 NADPH (MNXM738702) = CO2 (MNXM13) + 2 NADP(+) (MNXM5) + a long-chain fatty acid (MNXM726854) + 2 CoA (MNXM727276)
Not balanced or not checked.
Compounds:
- acetyl-CoA (MNXM1104266; chebi:57288), C23H34N7O17P3S, charge -4, SMILES CC(=O)SCCNC(=O)CCNC(=O)[C@H](O)C(C)(C)COP(=O)([O-])OP(=O)([O-])OC[C@H]1O[C@@H](N2C=NC3=C2N=CN=C3N)[C@H](O)[C@@H]1OP(=O)([O-])[O-]
- malonyl-CoA (MNXM1106093; chebi:57384), C24H33N7O19P3S, charge -5, SMILES CC(C)(COP(=O)([O-])OP(=O)([O-])OC[C@H]1O[C@@H](N2C=NC3=C2N=CN=C3N)[C@H](O)[C@@H]1OP(=O)([O-])[O-])[C@@H](O)C(=O)NCCC(=O)NCCSC(=O)CC(=O)[O-]
- NADPH (MNXM738702; chebi:57783), C21H26N7O17P3, charge -4, SMILES NC(=O)C1=CN([C@@H]2O[C@H](COP(=O)([O-])OP(=O)([O-])OC[C@H]3O[C@@H](N4C=NC5=C4N=CN=C5N)[C@H](OP(=O)([O-])[O-])[C@@H]3O)[C@@H](O)[C@H]2O)C=CC1
- CO2 (MNXM13; chebi:16526), CO2, charge 0, SMILES O=C=O
- NADP(+) (MNXM5; chebi:58349), C21H25N7O17P3, charge -3, SMILES NC(=O)C1=CC=C[N+]([C@@H]2O[C@H](COP(=O)([O-])OP(=O)([O-])OC[C@H]3O[C@@H](N4C=NC5=C4N=CN=C5N)[C@H](OP(=O)([O-])[O-])[C@@H]3O)[C@@H](O)[C@H]2O)=C1
- a long-chain fatty acid (MNXM726854; metacycM:Long-Chain-Fatty-Acids), C13H24O2*, charge -1, SMILES [*]CCCCCCCCCCCCC(=O)[O-]
- CoA (MNXM727276; chebi:57287), C21H32N7O16P3S, charge -4, SMILES CC(C)(COP(=O)([O-])OP(=O)([O-])OC[C@H]1O[C@@H](N2C=NC3=C2N=CN=C3N)[C@H](O)[C@@H]1OP(=O)([O-])[O-])[C@@H](O)C(=O)NCCC(=O)NCCS
EC numbers: 2.3.1.85 (fatty-acid synthase system)

The same reaction in each source database:
- ModelSEED rxn19693 (yeast fatty acid synthase; FATTY-ACID-SYNTHASE-RXN.c; acyl-CoA:malonyl-CoA C-acyltransferase (decarboxylating, oxoacyl- and enoyl-reducing and thioester-hydrolysing); fatty-acid synthase): 2 NADPH + Acetyl-CoA + 2 H+ + Malonyl-CoA = 2 NADP + 2 CoA + CO2 + Long-Chain-Fatty-Acids
- ModelSEED rxn38100 (FATTY-ACID-SYNTHASE-RXN.n; acyl-CoA:malonyl-CoA C-acyltransferase (decarboxylating, oxoacyl- and enoyl-reducing and thioester-hydrolysing); fatty-acid synthase; yeast fatty acid synthase): 2 NADPH + Acetyl-CoA + 2 H+ + Malonyl-CoA = 2 NADP + 2 CoA + CO2 + Long-Chain-Fatty-Acids
